iIS312_Trypomastigote: *Nitrogen metabolism
Organism: Trypanosoma cruzi Dm28c
1 reaction and 1 gene.

1. Nitrate reductase (NADH), EC 1.7.1.2, 1.7.1.1
   H2O + NAD+ + Nitrite → H+ + NADH + Nitrate  (cytosol)
   Genes: TCDM_08466